microRNA: hsa-miR-6788-3p
Species: Homo sapiens
Database: miRTarBase
Content: experimentally tested microRNA to target interactions; genes are those of the organism named

Weak evidence from HITS-CLIP, PMID 23313552 (4):
ACOX1 FLYWCH2 SLC39A1 ZNF843

Weak evidence from HITS-CLIP, PMID 23824327 (2):
- DNAJB2 (DnaJ heat shock protein family (Hsp40) member B2)
- PCBD2 (pterin-4 alpha-carbinolamine dehydratase 2)

Weak evidence from PAR-CLIP, PMID 20371350 (1):
- INTS15 (integrator complex subunit 15)

Weak evidence from PAR-CLIP, PMID 22012620 (1):
- GPR82 (G protein-coupled receptor 82)

Weak evidence from PAR-CLIP, PMID 22291592 (2):
HRK, KIF18B

Weak evidence from PAR-CLIP, PMID 23446348 (7):
- C3orf62 (chromosome 3 open reading frame 62)
- COQ10B (coenzyme Q10B)
- MYPN (myopalladin)
- PTAFR (platelet activating factor receptor)
- SPTLC2 (serine palmitoyltransferase long chain base subunit 2)
- THAP8 (THAP domain containing 8)
- ZNF347 (zinc finger protein 347)

Weak evidence from PAR-CLIP, PMID 23708386 (1):
- NPRL3 (NPR3 like, GATOR1 complex subunit)

Weak evidence from PAR-CLIP, PMID 24398324 (1):
- HSPA1B (heat shock protein family A (Hsp70) member 1B)

Weak evidence from PAR-CLIP, PMID 27292025 (3):
DSC1, SUFU, SUSD1
